9-chloro-2-(2-furyl)-(1,2,4)triazolo(1,5-c)quinazolin-5-imine
Rattus norvegicus, Comparative Toxicogenomics Database, MeSH C052410

Effects on cell and tissue processes:
- 9-chloro-2-(2-furyl)-(1,2,4)triazolo(1,5-c)quinazolin-5-imine inhibits the reaction [Cyclic AMP promotes the reaction [Potassium Chloride results in increased muscle contraction]], in Vas Deferens (PMID 39151807)
- 9-chloro-2-(2-furyl)-(1,2,4)triazolo(1,5-c)quinazolin-5-imine inhibits the reaction [Potassium Chloride results in increased muscle contraction], in Vas Deferens (PMID 39151807)
- 9-chloro-2-(2-furyl)-(1,2,4)triazolo(1,5-c)quinazolin-5-imine promotes the reaction [Formoterol Fumarate inhibits the reaction [Carbachol results in increased vasoconstriction]], in Trachea (PMID 37442289)
